Reduction fo Pigmentation pattern
Key event 1631, AOP-Wiki

Level of organisation: Individual
Upstream events: Reduction of melanosome level
Downstream events: Decrease, Population growth rate

Part of:
- Inhibition of tyrosinase leads to decreased population in fish (AOP 292, as key event)